Pathway: AMP biosynthesis via salvage pathway
Organism: Lactobacillus delbrueckii subsp. bulgaricus (strain ATCC 11842 / DSM 20081 / BCRC 10696 / JCM 1002 / NBRC 13953 / NCIMB 11778 / NCTC 12712 / WDCM 00102 / Lb 14)

Class: Purine metabolism

Sub-pathway: AMP from ADP
Step 1 of 1: Adenylate kinase, gene adk (Ldb0417), UniProt Q1GBJ7, EC 2.7.4.3
  AMP + ATP = 2 ADP [RHEA:12973]
  Location: Cytoplasm
  Function: Catalyzes the reversible transfer of the terminal phosphate group between ATP and AMP. Plays an important role in cellular energy homeostasis and in adenine nucleotide metabolism.
  Evidence for the pathway: by sequence model

Sub-pathway: AMP from adenine
Step 1 of 1: Adenine phosphoribosyltransferase, gene apt (Ldb1308), UniProt Q1G9R7, EC 2.4.2.7
  AMP + diphosphate = 5-phospho-alpha-D-ribose 1-diphosphate + adenine [RHEA:16609]
  Location: Cytoplasm
  Function: Catalyzes a salvage reaction resulting in the formation of AMP, that is energically less costly than de novo synthesis.
  Evidence for the pathway: by sequence model
